Candidate Homo sapiens genes, from OCR of the figure and alias matching: TRIM33, SERPINA3, ACTG1, ACTG2, FHL5, ACOT7, ACTBL2, POTEKP, POTEM, BCR, IGKV3D-20

Caption: Biosynthetic pathways for classical paspaline-derived indole diterpenes (the initials stand for related enzymes). (A) The synthesis pathway of Janthitrem analogues in response to the corresponding Jtm enzyme. (B) The synthesis pathway of Paspalitrem, Shearinine and Flatrem analogues in response to the corresponding Idt, Jan and Atm enzymes. (C) The synthesis pathway of Terpendole, Lolicine and Lolitrem analogues in response to the corresponding Ter and Ltm enzymes.
Paper: The Biosynthesis Related Enzyme, Structure Diversity and Bioactivity Abundance of Indole-Diterpenes: A Review. Yong Hou, et al. Molecules. 2022 Oct;27(20):6870. PMC9611320, F1
Pathway figure: Biosynthesis Related Enzyme, Structure Diversity and Bioactivity Abundance of Indole-Diterpenes: A Review
